Heparin (PW132618)

Organism: Homo sapiens
Category: Physiological

Proteins:
Antithrombin-III (SERPINC1, P01008); Coagulation factor X (F10, P00742); Prothrombin (F2, P00734); Fibrinogen alpha chain (FGA, P02671); Fibrinogen beta chain (FGB, P02675); Fibrinogen gamma chain (FGG, P02679)

Compounds and other labels in the diagram:
Calcium; Heparin; Inhibition

Summary:
Heparin, also known as unfractionated heparin (UFH), is a medication and naturally occurring glycosaminoglycan. Since heparins depend on the activity of antithrombin, they are considered anticoagulants. Specifically it is also used in the treatment of heart attacks and unstable angina. It is given intravenously or by injection under the skin.[2] Other uses for its anticoagulant properties include inside blood specimen test tubes and kidney dialysis machines. Heparin acts as an anticoagulant, preventing the formation of clots and extension of existing clots within the blood. While heparin itself does not break down clots that have already formed (unlike tissue plasminogen activator), it allows the body's natural clot lysis mechanisms to work normally to break down clots that have formed. Heparin is usually stored within the secretory granules of mast cells and released only into the vasculature at sites of tissue injury. Heparin binds to the enzyme inhibitor antithrombin III (AT), causing a conformational change that results in its activation through an increase in the flexibility of its reactive site loop. The activated AT then inactivates thrombin, factor Xa and other proteases. The rate of inactivation of these proteases by AT can increase by up to 1000-fold due to the binding of heparin. The conformational change in AT on heparin-binding mediates its inhibition of factor Xa. For thrombin inhibition, however, thrombin must also bind to the heparin polymer at a site proximal to the pentasaccharide. The highly negative charge density of heparin contributes to its very strong electrostatic interaction with thrombin. The formation of a ternary complex between AT, thrombin, and heparin results in the inactivation of thrombin. For this reason, heparin's activity against thrombin is size-dependent, with the ternary complex requiring at least 18 saccharide units for efficient formation.

References:
PMID 23687625, PMID 30855835, PMID 11278930, PMID 6757715, PMID 10201371